phenylamil
Homo sapiens, Comparative Toxicogenomics Database, MeSH C047088

Phenylamil results in increased expression of mRNA:
- BGLAP, DSPP (PMID 24102669)

Phenylamil binds to protein:
- AOC1 (PMID 2217167)

Phenylamil results in decreased activity of protein:
- AOC1 (PMID 8144586)

Interactions in context:
- phenylamil inhibits the reaction [AOC1 protein results in increased degradation of Putrescine] (PMID 8144586)

Effects on cell and tissue processes:
- phenylamil results in increased dentin mineralization, in Dental Pulp, Cells, Cultured (PMID 24102669)
- phenylamil results in increased positive regulation of alkaline phosphatase activity, in Dental Pulp, Cells, Cultured (PMID 24102669)
- phenylamil results in increased positive regulation of cell death, in Dental Pulp, Cells, Cultured (PMID 24102669)
